Relations of Homo sapiens FAM21EP in Comparative Toxicogenomics Database, through Pathway Commons

FAM21EP is affected by 17beta-estradiol [PMID 31614463]; Aflatoxin B2 alpha [PMID 30157460]; aristolochic acid A [PMID 33212167].